Summary of the results in this study
Antrodan Alleviates High-Fat and High-Fructose Diet-Induced Fatty Liver Disease in C57BL/6 Mice Model via AMPK/Sirt1/SREBP-1c/PPARγ Pathway. Charng-Cherng Chyau, et al. Int J Mol Sci. 2020 Jan;21(1):360. PMC6981486, F8

Summary of the results in this study. GOT: Glutamate-oxaloacetate transaminase; GPT: Glutamate-pyruvate transaminase; p-AMPK: phosphor-AMP-activated protein kinase; PPARγ: Peroxisome proliferator-activated receptor gamma; SREBP-1c: Sterol regulatory element-binding protein-1c. Fructose contained in the high fat HFD is transported via glucose transporter 5 (Glut-5) located on the villi in intestine into the blood stream and then distributed to many tissues, in particular, the liver carrying Glut-2 via which fructose is transferred into the cytoplasm of cells, where HFD induces steatohepatitis, which can be alleviated by Antrodan at 20–40 mg/kg.

Candidate Homo sapiens genes, from OCR of the figure and alias matching: SLC2A5, SLC2A2, TG
